MNXR158311: HMR 0321

Reaction: (13Z)-docosenoate [side 1] + H(+) [side 2] + ADP [side 2] + phosphate [side 2] = (13Z)-docosenoate [side 2] + ATP [side 2] + H2O [side 2]
Mass and charge balanced. Transport between compartments.
Compounds:
- (13Z)-docosenoate (MNXM11520; chebi:32393), C22H41O2, charge -1, SMILES CCCCCCCC/C=C\CCCCCCCCCCCC(=O)[O-]
- H(+) (MNXM1; mnx:PROTON), H, charge 1, SMILES [H+]
- ADP (MNXM40333; chebi:456216), C10H12N5O10P2, charge -3, SMILES NC1=NC=NC2=C1N=CN2[C@@H]1O[C@H](COP(=O)([O-])OP(=O)([O-])[O-])[C@@H](O)[C@H]1O
- phosphate (MNXM9; chebi:43474), HO4P, charge -2, SMILES [H]OP(=O)([O-])[O-]
- ATP (MNXM3; chebi:30616), C10H12N5O13P3, charge -4, SMILES NC1=NC=NC2=C1N=CN2[C@@H]1O[C@H](COP(=O)([O-])OP(=O)([O-])OP(=O)([O-])[O-])[C@@H](O)[C@H]1O
- H2O (WATER; mnx:WATER), H2O, charge 0, SMILES [H]O[H]

The same reaction in each source database:
- BiGG HMR_0321 (HMR 0321): ADP C10H12N5O10P2 [cytosol] + H+ [cytosol] + Phosphate [cytosol] + 13Z)-13-docosenoic acid [extracellular] = ATP C10H12N5O13P3 [cytosol] + H2O H2O [cytosol] + 13Z)-13-docosenoic acid [cytosol]
- VMH HMR_0321: Water [cytosol] + ATP [cytosol] + docosenoic acid (C22:1) [cytosol] => h [cytosol] + ADP [cytosol] + hydrogenphosphate [cytosol] + docosenoic acid (C22:1) [extracellular]
